Regulon: UreR regulon
Organism: Burkholderia xenovorans LB400
Source: RegPrecise 3
Regulator type: Transcription factor
Size: 4 genes in 2 operons
Method: comparative genomics reconstruction; positions are relative to the first gene's start codon
Regulator family: GntR/Others
Regulator locus tag: Bxe_A0567
Regulog: UreR - Burkholderia

Regulated operons:
- ureR. Sites: ACTGGTCCGACCAGT at -194 (score 5.7); GCTGGTCAGACCGCA at -33 (score 4.7). Genes: ureR (Bxe_A0567): Transcriptional regulator, GntR family.
- dctA-allH-ureH. Sites: TGCGGTCTGACCAGC at -210 (score 4.7); ACTGGTCGGACCAGT at -49 (score 5.7). Genes: dctA (Bxe_A0568): C4-dicarboxylate transport protein; allH (Bxe_A0569): Allantoicase (EC 3.5.3.4); ureH (Bxe_A0570): Ureidoglycolate hydrolase (EC 3.5.3.19).
